Carbon Disulfide
Rattus norvegicus, Comparative Toxicogenomics Database, MeSH D002246

Carbon Disulfide results in increased expression of mRNA:
- Gclc, Hmox1, Nqo1 (PMID 27530093)
- Nefh, Nefl, Nefm (PMID 17120161)
- Actb (PMID 17498345)
- Faslg (PMID 17241545)

Carbon Disulfide results in increased expression of protein:
- Camkk2, Nqo1, Rptor (PMID 27530093)
- Capn2, Nefl, Nefm (PMID 19165470)
- Actb (PMID 16474999)
- Capn1 (PMID 17120161)

Carbon Disulfide results in decreased expression of protein:
- Nefh, Nefl, Nefm (PMID 16474999)
- Capn2 (PMID 17120161)
- Keap1 (PMID 27530093)

Carbon Disulfide affects the phosphorylation of protein:
- Mtor, Rps6kb1 (PMID 27530093)

Carbon Disulfide results in decreased activity of protein:
- Cat (PMID 19070609)

Carbon Disulfide affects the localization of protein:
- Nfe2l2 (PMID 27530093)

Carbon Disulfide results in increased phosphorylation of protein:
- Ulk1 (PMID 27530093)

Interactions in context:
- Carbon Disulfide results in increased expression of and results in increased phosphorylation of SQSTM1 protein (PMID 27530093)
